Glycylpeptide N-tetradecanoyltransferase (gene NMT2, UniProt Q5VUC6, HMDBP10651, locus 10p13)

Organism: Homo sapiens
Type: enzyme
General function: Involved in glycylpeptide N-tetradecanoyltransferase activity
Specific function: Adds a myristoyl group to the N-terminal glycine residue of certain cellular proteins
Domains: NMT (PF01233), NMT_C (PF02799)

Associated metabolites
Tetradecanoyl-CoA

Gene Ontology
Function: n-acyltransferase activity; glycylpeptide n-tetradecanoyltransferase activity; acyltransferase activity; transferase activity, transferring acyl groups other than amino-acyl groups; transferase activity, transferring acyl groups; transferase activity; catalytic activity
Process: n-terminal protein myristoylation; n-terminal protein lipidation; protein amino acid lipidation; protein modification process; macromolecule modification; macromolecule metabolic process; metabolic process